Caption: Shigella virulence gene regulation. The diagram shows the simplified regulatory pathway of Shigella virulence and regulation of virF, with emphasis on the CpxAR two-component system, which plays a role in the virulence defect of the efp mutant. Proteins in circles are virulence effector proteins, which were found at decreased levels in the efp mutant. Note that although the proteins are depicted in the figure, the regulation shown occurs at the level of transcription.
Paper: Elongation Factor P and Modifying Enzyme PoxA Are Necessary for Virulence of Shigella flexneri. Hannah E. Marman, et al. Infect Immun. 2014 Sep;82(9):3612-3621. PMC4187845, F6
Pathway figure: Shigella virulence gene regulation
